PPY: pathway-derived functional interactions
Reactome functional interaction network. Organism: Homo sapiens.

- PPY is functionally linked, without direction, to [same complex, shared input] GNAI1, GNAI2, GNAI3, GNAT3, GNB1, GNG2, NPY1R, NPY2R, NPY4R, NPY5R.
- PPY is inhibited by (-) [inhibition] GPSM1, GPSM3.